MNXR183501: S-adenosyl-L-methionine:rRNA (adenine-N6-)-dimethyltransferase

Reaction: 2 S-adenosyl-L-homocysteine (MNXM1102167) + N6-Dimethyladenine in rRNA (MNXM744137) = 2 S-adenosyl-L-methionine (MNXM1363767) + tRNA adenine (MNXM740274)
Not balanced or not checked.
Compounds:
- S-adenosyl-L-homocysteine (MNXM1102167; chebi:57856), C14H20N6O5S, charge 0, SMILES NC1=NC=NC2=C1N=CN2[C@@H]1O[C@H](CSCC[C@H]([NH3+])C(=O)[O-])[C@@H](O)[C@H]1O
- N6-Dimethyladenine in rRNA (MNXM744137; seedM:cpd31355)
- S-adenosyl-L-methionine (MNXM1363767; chebi:59789), C15H23N6O5S, charge 1, SMILES C[S+](CC[C@H]([NH3+])C(=O)[O-])C[C@H]1O[C@@H](N2C=NC3=C2N=CN=C3N)[C@H](O)[C@@H]1O
- tRNA adenine (MNXM740274; seedM:cpd17469)

The same reaction in each source database:
- ModelSEED rxn40451 (S-adenosyl-L-methionine:rRNA (adenine-N6-)-dimethyltransferase): 2 S-Adenosyl-L-methionine + tRNA adenine = 2 S-Adenosyl-homocysteine + 2 H+ + N6-Dimethyladenine in rRNA
